H2AX (Homo sapiens): relations recorded in Comparative Toxicogenomics Database
Pathway Commons computed the links between genes from records about chemicals. Many just mean that two genes share a chemical or a treatment in the cited papers.

H2AX changes the state of PTK2 [PMID 30769864].
H2AX controls expression of ERG [PMID 23272087].
H2AX has its expression controlled by APOBEC3B [PMID 34998823]; ATM [PMID 17991895, 23272087]; ATR [PMID 23272087]; BBC3 [PMID 35022897]; BRCA2 [PMID 28211448]; BRD4 [PMID 29567272]; CCAR1 [PMID 30769864]; CCN1 [PMID 34405320]; CD40LG; CFTR [PMID 33206642]; CYP1A1 [PMID 33727136, 35395335, 37515497]; CYP1A2 [PMID 33727136]; CYP2A6 [PMID 35882637]; CYP2E1 [PMID 36997055]; CYP3A5 [PMID 37788138]; CYP3A7 [PMID 37788138]; DFFB [PMID 31401084]; DNMT1 [PMID 17991895]; E2F3 [PMID 26921499]; E4F1 [PMID 30506647]; EHMT2 [PMID 29391238]; ERCC1 [PMID 21227924]; ERCC4 [PMID 21227924, 29462690]; ERCC6 [PMID 25136123]; ESR1 [PMID 30720231].
H2AX has its expression controlled by EZH2 [PMID 29391238]; FTL [PMID 30914192]; FTO [PMID 34998823]; IL4; MGMT [PMID 27342729]; MIR138-1; MIR23A [PMID 21750350]; MIRLET7G [PMID 25972194]; MUS81 [PMID 28318385]; MYC [PMID 25933419]; NAT1 [PMID 37097310]; NAT2 [PMID 36138126]; NFATC3 [PMID 31822296]; NFATC4 [PMID 34192554]; NFE2L2 [PMID 23023193, 27369375]; NIPBL [PMID 35435490]; PARP1 [PMID 17505006, 26822515, 28757444]; PIF1 [PMID 37183367]; POLH [PMID 22981619]; PPP2R2A [PMID 25772433]; PPP2R5C [PMID 25772433]; PPP2R5E [PMID 25772433]; PSME4 [PMID 32368861]; PTEN [PMID 37802411]; RAD51 [PMID 27989139].
H2AX has its expression controlled by RRM2 [PMID 26921499]; S100A11 [PMID 25940438]; SESN2 [PMID 34405320]; SIRT1 [PMID 27515134]; SUV39H1 [PMID 29391238]; TDP1 [PMID 21227924]; TNF [PMID 25748550]; TOP2A [PMID 20855424, 23747414, 37393350]; TP53 [PMID 15016801, 27989139, 32905825, 34822033, 36634904]; TXNRD1 [PMID 29416738]; UNG [PMID 34998823]; USP39 [PMID 34822033]; WRN [PMID 17875398, 21267443]; YTHDF2 [PMID 34998823].
H2AX has its state changed by ABCB1 [PMID 15861398, 30769864]; ABCG2 [PMID 19232821, 30769864]; AHR [PMID 28882572]; AKR1B1 [PMID 30769864, 37257577]; APOBEC3C [PMID 31664825]; AQP7 [PMID 11972053, 32406909]; AQP9 [PMID 11972053, 19341753, 32406909]; ARNT [PMID 28882572]; AS3MT [PMID 28537708, 32406909]; ATM [PMID 9488723, 10477747, 10734083, 10959836, 11571274, 11934988 and 260 more]; ATR [PMID 11673449, 19146767, 25288669]; BMI1 [PMID 21445297]; BRCA1 [PMID 11673449, 17304220, 19146767, 21875941]; CDK2 [PMID 33727089]; CDK4 [PMID 15485929, 18404153, 33727089]; CDKN1A [PMID 21616090]; CHEK1 [PMID 22409540]; CTSL [PMID 23968587, 32406909]; CYP2A13 [PMID 26231820]; CYP2D6 [PMID 29616291]; CYP3A4 [PMID 29616291, 31103741]; CYP3A5 [PMID 29616291]; ERCC1 [PMID 21875941]; ERCC5 [PMID 21875941]; ERCC6 [PMID 18485871, 21324906, 23555303, 23667505].
H2AX has its state changed by GSTO1 [PMID 16930657, 32406909]; MDM4 [PMID 20472715]; MIR630 [PMID 20145152]; MSH3 [PMID 21285347]; PNP [PMID 12928150, 19248796, 32406909]; PPIF [PMID 31874198]; RB1 [PMID 15750587, 18367646, 20622854, 22751436]; RRM2 [PMID 21875941]; SHH [PMID 23861973]; SLC22A4 [PMID 30769864, 37453608]; SLC22A5 [PMID 30769864, 37453608]; SLC29A4 [PMID 30769864, 37453608]; SLC9A1 [PMID 30769864]; SLCO1B1 [PMID 16479312, 32406909]; TNF [PMID 36997055]; TOP2A [PMID 29616291]; TP53 [PMID 21616090, 21875941, 26544897, 28882572]; TSHR [PMID 30543897]; XPA [PMID 21875941].
H2AX is affected by (+)-catechin [PMID 21882252]; 1,10-phenanthroline [PMID 22659117]; 1,2,5,6,9,10-hexabromocyclododecane [PMID 31200309, 32466334]; 1,3-benzothiazole-2-thiol [PMID 35279910]; 1,4-benzoquinone [PMID 18835433, 31340051]; 1-fluoro-2,4-dinitrobenzene [PMID 23999411]; 17beta-estradiol [PMID 16462019, 16474171, 19167446, 23788033, 25933419, 26148434 and 1 more]; 17beta-hydroxy-17-methylestra-4,9,11-trien-3-one [PMID 21134073, 23272087]; 2,2'-bipyridine [PMID 22659117]; 2,3-dimethoxynaphthalene-1,4-dione [PMID 19031421]; 2,4-diaminotoluene [PMID 34510228]; 2-Amino-3-methyl-9H-pyrido[2,3-b]indole [PMID 28160022]; 2-Amino-9H-pyrido[2,3-b]indole [PMID 28160022]; 2-acetamidofluorene [PMID 34510228]; 2-deoxy-D-glucose [PMID 23363784]; 2-methoxy-17beta-estradiol [PMID 23967052]; 2-palmitoylglycerol [PMID 37199045]; 2-tert-butylhydroquinone [PMID 35123993]; 3,3',4,4',5-pentachlorobiphenyl [PMID 31733235]; 3,3',4,4'-tetrachlorobiphenyl [PMID 31733235]; 3,3',5-triiodo-L-thyronine [PMID 22383522]; 3,4,8-Trimethyl-1H,2H,3H-imidazo[4,5-F]quinoxalin-2-imine [PMID 28160022]; 3-methyl-3H-imidazo[4,5-f]quinolin-2-amine [PMID 28160022, 34510228]; 3-methyladenine [PMID 34396909]; 4,4'-sulfonyldiphenol [PMID 32244372].
H2AX is affected by 4-(N-nitrosomethylamino)-1-(3-pyridyl)butan-1-one [PMID 21882252, 26231820, 34784199, 35435490]; 4-Nerolidylcatechol [PMID 22372875]; 4-chloroaniline [PMID 34510228]; 4-hydroxynon-2-enal [PMID 34503147]; 4-methoxy-TEMPO [PMID 28993908]; 4-nitroquinoline N-oxide [PMID 24743697, 32087850, 34510228]; 4-nonylphenol [PMID 32466334]; 4-tert-octylphenol [PMID 32466334]; 4-vinylcyclohexene dioxide [PMID 37182589]; 5'-phosphopyridoxal-6-azobenzene-2,4-disulfonic acid [PMID 32941855]; 5-aza-2'-deoxycytidine [PMID 17991895, 18223691, 19215824, 19732952]; 5-azacytidine [PMID 17991895]; 5-chloro-7-iodoquinolin-8-ol [PMID 22627294]; 5-fluorouracil [PMID 16584549, 26544897, 34510228]; 7,12-dimethyltetraphene [PMID 34510228]; 9-aminoacridine [PMID 26928355]; ABT-737 [PMID 28843007]; ADP [PMID 32941855]; ATP [PMID 32941855]; Aflatoxin G1 [PMID 23907605, 36997055]; Anthocyanins [PMID 27444805]; Arsenic [PMID 29161537, 31822296, 34998823]; Arsenic Trioxide [PMID 16891316, 18636201, 23337567, 23861973, 28265077, 28318385 and 2 more]; Benz[c]acridine [PMID 31051210]; Benzo[ghi]perylene [PMID 31518672, 35182551, 37150498].
H2AX is affected by Bisphenol B [PMID 33392205, 34186270]; CGP 52608 [PMID 28238834]; CH-223191 [PMID 26651356, 35123993, 35182551]; CX-5461 [PMID 28211448]; Cinobufagin [PMID 35427566]; Copper [PMID 22659117]; Dasatinib [PMID 32927276]; Delta(9)-tetrahydrocannabinol [PMID 27769052]; Dibenz[a,j]acridine [PMID 31051210]; Docetaxel [PMID 20878124]; EC 3.5.1.98 (histone deacetylase) inhibitor [PMID 34929181]; Echimidine [PMID 31154085]; Enterolactone [PMID 19167446]; FR900359 [PMID 37730182]; GDP [PMID 32941855]; GSK690693 [PMID 34784199]; GTP [PMID 32941855]; Gingerenone A [PMID 35326237]; Glu-P-1 [PMID 28160022]; Glu-P-2 [PMID 28160022]; Heliotrine [PMID 31154085]; IDP [PMID 32941855]; KU-55933 [PMID 20150440, 21616090, 23227178, 26231820, 28300663, 29722447 and 2 more]; L-ascorbic acid [PMID 19482829, 26424790]; LY294002 [PMID 34784199].
H2AX is affected by Lasiocarpine [PMID 31154085]; Licochalcone B [PMID 33647349, 35948134]; Liensinine [PMID 37423554]; Longikaurin A [PMID 28801140]; MeIQ [PMID 28160022]; MeIQx [PMID 28160022]; N,N-dimethylformamide [PMID 26387567]; N-Nitrosopyrrolidine [PMID 32234424]; N-Phenyl-1-naphthylamine [PMID 35279910]; N-acetyl-L-cysteine [PMID 15173094, 15489221, 18852132, 19409983, 21135414, 22172632 and 21 more]; N-benzyloxycarbonyl-L-leucyl-L-leucyl-L-leucinal [PMID 21227924]; N-ethyl-N-nitrosourea [PMID 34510228]; N-methyl-4-phenylpyridinium [PMID 24810058]; N-methyl-N'-nitro-N-nitrosoguanidine [PMID 26921499, 27233451]; N-methyl-N-nitrosourea [PMID 27233451]; N-nitrosodimethylamine [PMID 34510228]; NORCANTHARIDIN [PMID 34272796]; NS-398 [PMID 21745461]; Nicotine [PMID 23907605]; PhIP [PMID 28160022, 32466334, 34510228]; Resveratrol [PMID 15975956, 19167446, 19559722, 20697895, 22923501, 23363784 and 5 more]; Retrorsine [PMID 31154085]; SB-202190 [PMID 25619392]; Salinomycin [PMID 35914560]; Selenium [PMID 19244175].
H2AX is affected by Senkirkine [PMID 31154085]; Silver [PMID 26028148, 27387714]; Sodium salicylate [PMID 29117515]; T-2 toxin [PMID 20150440]; Tiron [PMID 22785532]; Tomentosin [PMID 27922187, 30917517]; Triptolide [PMID 31218727, 36990132]; U0126 [PMID 21616090, 32941855]; UDP [PMID 32941855]; UTP [PMID 32941855]; Xanthatin [PMID 29074359]; Zinc deficiency [PMID 18356318]; [6]-Shogaol [PMID 23899529]; acetylsalicylic acid [PMID 23363784]; acrolein [PMID 34958888]; actinomycin D [PMID 31226288]; adenosine [PMID 32941855]; adenosine 5'-monophosphate [PMID 32941855]; aflatoxin B1 [PMID 30157460, 31154085, 32106047, 33164849, 33984424, 34396909 and 2 more]; alizarin [PMID 37515497]; all-trans-retinoic acid [PMID 7501971, 16249480, 17185360, 17428788, 17761849, 17851529 and 4 more]; alternariol [PMID 26341179]; alvocidib [PMID 15078984, 37515497]; amsacrine [PMID 37451322]; anthra[1,9-cd]pyrazol-6(2H)-one [PMID 25619392, 28993908].
H2AX is affected by anthraquinone [PMID 32941855]; aphidicolin [PMID 20878124]; aristolochic acid A [PMID 33212167]; arsenite(3-) [PMID 32406909]; artesunate [PMID 31664825]; azathioprine [PMID 22623647]; benzo[a]pyrene [PMID 19770486, 20888899, 21873372, 21882252, 22389207, 26148434 and 16 more]; benzo[a]pyrene diol epoxide I [PMID 18848825, 19150397, 20382639, 27694624]; benzo[e]pyrene [PMID 30157460]; berberine [PMID 23363784, 23747414, 27311644]; beta-hexachlorocyclohexane [PMID 33207735]; biphenyl-4-amine [PMID 32433928, 32905825, 33847444]; birabresib [PMID 33806232]; bis(2-chloroethyl) sulfide [PMID 20435105, 25102026, 25448276, 33491125]; bis(2-ethylhexyl) phthalate [PMID 30543897, 30720231]; bisphenol A [PMID 16462019, 16474171, 23227178, 23788033, 25933419, 29113915 and 8 more]; bisphenol F [PMID 29102535, 32244372, 34186270]; bleomycin A2 [PMID 25130544]; bortezomib [PMID 15173094, 16778179, 18790767, 32482060]; busulfan [PMID 18339423, 20933509]; butyric acid [PMID 36399157]; caesium-137 [PMID 32941855]; caffeine [PMID 15975956, 16777994, 20888899, 24069304, 26231820, 33971260]; calciol [PMID 23363784]; calcitriol [PMID 21592394, 35914560].
H2AX is affected by camptothecin [PMID 17875725, 21227924, 21646468, 22302033, 25269479, 25772433 and 2 more]; cannabidiol [PMID 27769052]; capsaicin [PMID 22226932]; carbamate ester [PMID 19111005, 19376255]; carbamazepine [PMID 36995427]; carboplatin [PMID 22302033]; carmustine [PMID 15980968, 20472715]; carteolol [PMID 37120125]; celecoxib [PMID 21745461]; chlorambucil [PMID 16861886, 32482060]; chloropicrin [PMID 31884112]; chlorpyrifos [PMID 32156659, 34830855]; chromium(6+) [PMID 25288669]; chromone [PMID 30256521]; cisplatin [PMID 20145152, 21285353, 21324906, 21356574, 21445297, 21500194 and 23 more]; clofarabine [PMID 20933509]; cobalt dichloride [PMID 19376846, 22172632, 24386269]; copper(II) oxide [PMID 22077320, 27270449]; copper(II) sulfate [PMID 19549813]; coumestrol [PMID 19167446, 28986287]; crizotinib [PMID 31639374]; curcumin [PMID 19401701, 21134073]; cyclophosphamide [PMID 32482060, 33211169, 34510228]; cyclosporin A [PMID 20106945, 21632981, 25562108]; cyhalothrin [PMID 22389207, 34503147].
H2AX is affected by cylindrospermopsin [PMID 30905859, 32244372]; cyprodinil [PMID 22389207, 34503147]; cytarabine [PMID 19628630, 34510228]; daunorubicin [PMID 27780733, 34963561]; dexamethasone [PMID 26424790]; diallyl trisulfide [PMID 34995734]; diazinon [PMID 34830855]; dibenz[a,h]anthracene [PMID 31051210]; dibenziodolium [PMID 34396909]; dibenzo[a,l]pyrene [PMID 31838185]; diclofenac [PMID 32087850]; dihydroxyacetone [PMID 32506039]; dimethoate [PMID 34830855]; dioxygen [PMID 26516004, 27270449]; disodium selenite [PMID 18175754]; disulfiram [PMID 28300663, 29722447, 34830855, 35279910]; dorsomorphin [PMID 23274516]; doxorubicin [PMID 15489221, 16432175, 17875725, 20978201, 21356574, 21646468 and 18 more]; dronedarone [PMID 29616291]; ellipticine [PMID 30914192]; emodin [PMID 20855424, 34492313, 36893906]; enilconazole [PMID 34830855]; entinostat [PMID 34665271]; epothilone A [PMID 29117515]; erlotinib hydrochloride [PMID 25895606].
H2AX is affected by erucifoline [PMID 31154085]; ethanol [PMID 24374569, 26629949, 34192554, 34405320, 37271273]; ethyl methanesulfonate [PMID 35395335, 36995427]; etoposide [PMID 17875725, 20643100, 20978201, 21745461, 22302033, 24743697 and 8 more]; fenbendazole [PMID 35569513]; fenthion [PMID 33221015]; ferric oxide [PMID 27270449]; flavanones [PMID 21616090]; flavokawain B [PMID 30025493]; fludioxonil [PMID 22389207, 34503147]; fluoranthene [PMID 33249052]; fomepizole [PMID 28300663]; formaldehyde [PMID 22479348]; fotemustine [PMID 25125662]; fulvestrant [PMID 31939680]; fumonisin B1 [PMID 25800559]; gemcitabine [PMID 20798217, 37183367, 38000456]; genistein [PMID 15177039, 16474171]; ginsenoside Rg1 [PMID 34783124]; glutathione [PMID 35007525]; glycerol 2-phosphate [PMID 26424790]; guanosine [PMID 32941855]; hexachlorobenzene [PMID 32156659]; hydrogen peroxide [PMID 17875725, 18793623, 18848825, 24743697, 25460656, 25972194 and 6 more]; hydroquinone [PMID 18835433, 20036648, 21267443, 22687461, 22981619, 23940708 and 5 more].
H2AX is affected by hydroxyurea [PMID 21840268, 25125662, 25130544, 29228353, 32466334, 32482060]; imatinib methanesulfonate [PMID 20028860, 26008977]; indicine [PMID 31154085]; inosine [PMID 32941855]; intermedine [PMID 31154085]; iprodione [PMID 22389207, 34503147, 34830855]; irinotecan [PMID 15956246, 30612311]; isocyanates [PMID 19111005, 19283680]; isoflavones [PMID 21134073]; isotretinoin [PMID 20436886]; jacobine [PMID 31154085]; kaempferol [PMID 19028473, 24595819, 35063459]; lapatinib [PMID 37788138]; lead(0) [PMID 31874198]; leflunomide [PMID 28988120]; leptomycin B [PMID 16778179]; lovastatin [PMID 21356574]; luteolin [PMID 33727136]; mancozeb [PMID 34830855]; maneb [PMID 34830855]; manumycin A [PMID 19409983]; menaquinone [PMID 29432837]; metformin [PMID 23363784, 29117515]; methapyrilene [PMID 30157460]; methotrexate [PMID 21114963].
H2AX is affected by methoxsalen [PMID 23907605]; methoxychlor [PMID 32466334]; methyl methanesulfonate [PMID 24743697, 32087850, 34510228]; methyllycaconitine [PMID 34784199]; microcystin-LR [PMID 36435412]; mitomycin C [PMID 21386838, 24743697, 29928969, 32087850, 32482060, 34510228]; mitoxantrone [PMID 19738048, 24994473, 29913208]; monocrotaline [PMID 31154085]; myricetin [PMID 32107588]; n-propyl gallate [PMID 26928355]; nickel atom [PMID 25583101]; nickel dichloride [PMID 17312168, 22172632, 28552779]; nimesulide [PMID 21745461]; nimustine [PMID 26418950]; niraparib [PMID 34396909]; nitenpyram [PMID 35568224]; nitrogen mustard [PMID 27342729]; nocodazole [PMID 26914363]; norethisterone [PMID 15905198]; o-toluidine [PMID 35279910]; ochratoxin A [PMID 19287073, 28286205, 30923867, 32454083]; olaparib [PMID 25531448, 26544897, 29567272]; otosenine [PMID 31154085]; ouabain [PMID 31436044]; oxaliplatin [PMID 19735649, 21285347, 21750216, 33271260].
H2AX is affected by oxybenzone [PMID 31939680]; paclitaxel [PMID 18451153, 22302033, 34272796]; palbociclib [PMID 22302033, 22751436]; palmatine [PMID 23747414]; panobinostat [PMID 22923501, 23681230]; paracetamol [PMID 17562736, 21420995, 22230336, 25458485, 33971260]; pectolinarigenin [PMID 37393350]; pelabresib [PMID 32927276]; pentamidine [PMID 20144237]; phenanthridone [PMID 29416738]; phenobarbital [PMID 19159669]; phenol [PMID 20096274]; phthalic acid [PMID 22659117]; pinocembrin [PMID 33393179]; piroxicam [PMID 21858171]; poly(vinylpyrrolidone) [PMID 27387714]; polychlorobiphenyl [PMID 16474171]; potassium dichromate [PMID 29391238]; procymidone [PMID 22389207, 34503147]; propylparaben [PMID 31939680]; protein kinase inhibitor [PMID 21878655]; pterostilbene [PMID 26459286, 34405320]; pyrene [PMID 33249052]; pyrimethamine [PMID 19435820]; pyrrolidine dithiocarbamate [PMID 36997055].
H2AX is affected by quercetin [PMID 15177039, 24999622]; quizartinib [PMID 34665271]; rac-1,2-dichloropropane [PMID 28300663]; remdesivir [PMID 35417658]; resorcinol [PMID 22623647]; retinoid [PMID 17512204]; ribavirin [PMID 32112805]; riddelliine [PMID 31154085, 31289892]; rigosertib [PMID 21646468, 25316768, 25580850, 26008977]; romidepsin [PMID 15173094, 34665271]; rubimaillin [PMID 35007525]; rucaparib [PMID 30612311, 32927276]; ruxolitinib [PMID 30012499]; selenocystine [PMID 35863474]; selinexor [PMID 37899423]; senecionine [PMID 31154085]; seneciphylline [PMID 31154085]; silibinin [PMID 16777994]; silicon dioxide [PMID 25351596, 28757444, 29341224]; silver molecular entity [PMID 29462690]; simvastatin [PMID 20499237]; sirolimus [PMID 23363784]; sodium arsenite [PMID 20375080, 22706169, 24866292, 25787150, 28595984, 29039521 and 8 more]; sodium chromate [PMID 28318385]; sterigmatocystin [PMID 26914363].
H2AX is affected by sulindac [PMID 18636201]; sunitinib [PMID 31533062]; temozolomide [PMID 23522185, 24743697, 26418950]; terbufos [PMID 33221015]; tert-butyl hydroperoxide [PMID 15336504, 24743697, 33207735]; testosterone [PMID 21592394]; tetrachloro-1,4-benzoquinone [PMID 27989139]; tetraphene [PMID 31051210]; thallium(I) acetate [PMID 36745568]; thapsigargin [PMID 19442820, 32482060]; thymidine [PMID 37183367]; thymoquinone [PMID 31298468]; topotecan [PMID 16432175, 19812371, 21795476, 23376119, 24743697]; tributylstannane [PMID 26079211, 31401084, 36319700]; trichloroethene [PMID 29722447]; trichostatin A [PMID 28542535]; triciribine [PMID 29117515]; triphenyl phosphate [PMID 36372259, 37149271]; troglitazone [PMID 19140230]; trovafloxacin [PMID 25748550]; usnic acid [PMID 27369375, 31715134]; valproic acid [PMID 25979313]; veliparib [PMID 21227924, 21795476, 21917757, 27694308]; versicolorin A [PMID 32106047, 33984424]; vorinostat [PMID 20460513, 20531243, 20679231, 22923501].
H2AX is affected by wogonin [PMID 32671444, 37515497]; wortmannin [PMID 17991895, 20878124, 22409540, 34784199]; zebularine [PMID 17991895]; zidovudine [PMID 34510228]; zinc dichloride [PMID 18947441]; zoledronic acid [PMID 20977926].
H2AX is in a complex with CCAR1; G3BP1; RORA.